EIF5A hypusination in Pyrococcus abyssi (strain GE5 / Orsay)

Class: Protein modification

Member: Probable deoxyhypusine synthase, gene dys (PYRAB07540), UniProt Q9V0N5, EC 2.5.1.46
  [eIF5A protein]-L-lysine + spermidine = [eIF5A protein]-deoxyhypusine + propane-1,3-diamine [RHEA:33299]
  Cofactors: NAD(+)
  Function: Catalyzes the NAD-dependent oxidative cleavage of spermidine and the subsequent transfer of the butylamine moiety of spermidine to the epsilon-amino group of a specific lysine residue of the eIF-5A precursor protein to form the intermediate deoxyhypusine residue.
